Organism: Homo sapiens

Regulation collected from pathway and interaction resources:
1. Binding partners, no direction known: SMAD4 [HPRD, SPIKE; PMID 15231748]

Intercellular roles and location: intracellular, transmembrane

Target: ZBED5
Identifier: Q49AG3
Protein name: Zinc finger BED domain-containing protein 5